prenyl-diphosphate diphosphohydrolase
KEGG reaction R03541

Equation
Prenyl diphosphate + H2O <=> Prenol + Diphosphate

Compounds
H2O (C00001, H2O)
Diphosphate (C00013, H4P2O7)
Prenyl diphosphate (C17627)
Prenol (C17628)

Enzymes
prenyl-diphosphatase (EC 3.1.7.1)

Comment
general reaction (see R08697)

Cross-references
RHEA: 21499
